MNXR187340: reaction in the MetaNetX namespace

Reaction: 5'-Phospho-[mRNA] (MNXM12290) + phosphate (MNXM9) = mRNAs-with-5-diphosphate (MNXM570922) + H2O (WATER)
Not balanced or not checked.
Compounds:
- 5'-Phospho-[mRNA] (MNXM12290; keggC:C20863), C15H26O19P3*3, charge 0, SMILES [*][C@@H]1O[C@H](COP(=O)(O)O[C@H]2[C@@H](O)[C@H]([*])O[C@@H]2COP(=O)(O)O[C@H]2[C@@H](O)[C@H]([*])O[C@@H]2COP(=O)(O)O)[C@@H](O)[C@H]1O
- phosphate (MNXM9; chebi:43474), HO4P, charge -2, SMILES [H]OP(=O)([O-])[O-]
- mRNAs-with-5-diphosphate (MNXM570922; seedM:cpd28516), HO7P2*, charge -2, SMILES [*]OP(=O)([O-])OP(=O)([O-])O[H]
- H2O (WATER; mnx:WATER), H2O, charge 0, SMILES [H]O[H]

The same reaction in each source database:
- ModelSEED rxn47232: H2O + mRNAs-with-5-diphosphate = Phosphate + H+ + mRNAs-with-5-monophosphate
